Very-Long-Chain-Alcohols (cpd28325) in ModelSEED biochemistry

formula C23H47OR, charge 0; SMILES *CCCCCCCCCCCCCCCCCCCCCCCO

Synonyms: a very-long-chain fatty alcohol

MetaCyc Very-Long-Chain-Alcohols

Formed in:
- 2 NADPH + 2 H+ + VERY-LONG-CHAIN-FATTY-ACYL-COA <=> 2 NADP + CoA + Very-Long-Chain-Alcohols (rxn27019, EC 1.2.1.-)
Consumed in:
- Fatty-Acyl-CoA + Very-Long-Chain-Alcohols <=> CoA + Wax-Esters (rxn27027, EC 2.3.1.75)
- Very-Long-Chain-Alcohols + Long-Chain-Acyl-CoAs <=> CoA + VLC-alcohol-LC-acyl-ester (rxn41957, EC 2.3.1.75)